1,4-dihydroxy-2-naphthoate biosynthesis in Vibrio campbellii (strain ATCC BAA-1116)

Class: Quinol/quinone metabolism

Sub-pathway: 1,4-dihydroxy-2-naphthoate from chorismate
Step 2 of 7: 2-succinyl-5-enolpyruvyl-6-hydroxy-3-cyclohexene-1-carboxylate synthase, gene menD (VIBHAR_01429), UniProt A7MZS0, EC 2.2.1.9
  isochorismate + 2-oxoglutarate + H(+) = 5-enolpyruvoyl-6-hydroxy-2-succinyl-cyclohex-3-ene-1-carboxylate + CO2 [RHEA:25593]
  Cofactors: Mg(2+), Mn(2+), thiamine diphosphate
  Function: Catalyzes the thiamine diphosphate-dependent decarboxylation of 2-oxoglutarate and the subsequent addition of the resulting succinic semialdehyde-thiamine pyrophosphate anion to isochorismate to yield 2-succinyl-5-enolpyruvyl-6-hydroxy-3-cyclohexene-1-carboxylate (SEPHCHC).
  Evidence for the pathway: by sequence model
